Organisms with evidence: Arabidopsis thaliana col, Bacillus subtilis subtilis 168, Brassica napus, Escherichia coli K-12 substr. MG1655, Spinacia oleracea, Streptococcus pneumoniae, Vibrio albensis
Source: MetaCyc

Reactions in order:
1. a 2,3,4-saturated fatty acyl-[acp] + a malonyl-[acp] + H+ => a 3-oxoacyl-[acp] + CO2 + a soluble [acyl-carrier protein] (EC 2.3.1.179, 2.3.1.41)
   enzyme: β-ketoacyl-ACP synthase [Escherichia coli], encoded by fabB (b2323); inhibited by iodoacetamide, cerulenin, a soluble [acyl-carrier protein], thiolactomycin; located in cytosol
   enzyme: β-ketoacyl-ACP synthase [Escherichia coli], encoded by fabF (b1095); inhibited by thiolactomycin, cerulenin, platensimycin; located in cytosol
   enzyme: 2,3,4-saturated fatty acyl-[acp]:malonyl-[acyl-carrier protein] C-acyltransferase (decarboxylating) [Arabidopsis thaliana], encoded by KASI (At5g46290)
2. a 3-oxoacyl-[acp] + NADPH + H+ => a (3R)-3-hydroxyacyl-[acyl-carrier protein] + NADP+ (EC 1.1.1.100)
   enzyme: 3-oxoacyl-[ACP] reductase [Escherichia coli], encoded by fabG (b1093); located in cytosol
   enzyme: NADPH-dependent β-ketoacyl reductase [Pseudomonas aeruginosa], encoded by rhlG (PA3387)
   enzyme: 3-oxoacyl-[acyl-carrier-protein] reductase [Saccharomyces cerevisiae], encoded by OAR1 (YKL055C)
   enzyme: (3R)-3-hydroxyacyl-[acyl-carrier protein]:NADP+ oxidoreductase [Arabidopsis thaliana], encoded by AT1G24360 (At1g24360); located in chloroplast stroma
3. a (3R)-3-hydroxyacyl-[acyl-carrier protein] => a trans-2-enoyl-[acyl-carrier protein] + H2O (EC 4.2.1.59)
   enzyme: 3-hydroxyacyl-[acp] dehydratase [Escherichia coli], encoded by fabA (b0954); inhibited by 3-decynoyl-N-acetylcysteamine; located in cytosol
   enzyme: (R)3-hydroxyacyl-[acp]-[acyl-carrier protein]hydro-lyase (trans-Δ2-enoyl-[acyl-carrier-protein]-forming), gene not recorded (protein 3-hydroxyacyl-ACP dehydrase monomer)
   enzyme: (3R)-3-hydroxyacyl-[acyl-carrier protein] dehydratase [Escherichia coli], encoded by fabZ (b0180); located in cytosol
   enzyme: (3R)-3-hydroxyacyl-[acyl-carrier-protein] dehydratase [Saccharomyces cerevisiae], encoded by HTD2 (YHR067W); located in mitochondrion
   enzyme: (3R)-3-hydroxyacyl-[acp] dehydratase [Homo sapiens], encoded by HTD2 (P86397); located in mitochondrion, nucleolus
4. NADPH + a trans-2-enoyl-[acyl-carrier protein] + H+ => a 2,3,4-saturated fatty acyl-[acp] + NADP+ (EC 1.3.1.10, 1.3.1.104, 1.3.1.39)
   enzyme: enoyl-[acyl-carrier-protein] reductase [Escherichia coli], encoded by fabI (b1288); inhibited by palmitoyl-CoA; located in cytosol
   enzyme: enoyl-[acyl-carrier-protein] reductase [Saccharomyces cerevisiae], encoded by ETR1 (YBR026C)
   enzyme: 2,3,4-saturated-fatty-acid-[acp] reductase [Bacillus subtilis], encoded by fabL (BSU08650)
5. a trans-2-enoyl-[acyl-carrier protein] + NADH + H+ => a 2,3,4-saturated fatty acyl-[acp] + NAD+ (EC 1.3.1.9)
   enzyme: enoyl-[acyl-carrier-protein] reductase (NADH) [Vibrio cholerae], encoded by fabV (B1P0R8)
   enzyme: enoyl-[acyl-carrier-protein] reductase (NADH) [Streptococcus pneumoniae], encoded by fabK (Q9FBC5); cofactors: FMN; activated by ammonium; inhibited by AG205, atromentin, leucomelone
   enzyme: 2,3,4-saturated fatty acyl-[acp]:NAD+ oxidoreductase [Escherichia coli], encoded by fabI (b1288); activated by N-ethylmaleimide; inhibited by triclosan (irreversible), a diazaborine (noncompetitive), iodoacetate, p-hydroxymercuribenzoate, an acyl-[acyl-carrier protein]; located in cytosol
   enzyme: enoyl-[acyl-carrier-protein] reductase (NADH) [Streptococcus pneumoniae], encoded by fabK (Q9FBC5); cofactors: FMN; activated by ammonium
   enzyme: 2,3,4-saturated-fatty-acid-[acp] reductase [Brassica napus], encoded by enrA1 (Q93X66)
   follows step 3

Genes (16): fabB, fabF, KASI, fabG, rhlG, OAR1, AT1G24360, fabA, fabZ, HTD2, fabI, ETR1, fabL, fabV, fabK, enrA1

This is the pathway fatty acid elongation -- saturated

Identifier: FASYN-ELONG-PWY
Pathway class: Fatty Acid Biosynthesis
Part of: superpathway of fatty acid biosynthesis I (E. coli)
Linked pathways: an acetoacetyl-[acp] -> fatty acid biosynthesis initiation (type II)
Expected taxonomic range: Viridiplantae; Bacteria
References: PMID 9022698, 11566998, 14527277, 10910344, 11007778, 8910376, 22820244, 22244758, 14523010, 22039545, 20055482, 8246839, 12487627, 22232178, 19933806

Summary:
This pathway shows the reactions that constitute one turn of a cycle that lengthens the chain of an acyl-[acyl-carrier protein] molecule by two carbons. The pathway is fed acetoacetyl-[acp] (see Pathway superpathway of fatty acid biosynthesis initiation (E. coli)), which is a substrate of the second reaction shown here.

The products of multiple turns of this cycle are drawn off to become components of fatty acid-containing compounds, such as phospholipids, lipid A, and lipoproteins. They comprise saturated fatty acids such as laurate (dodecanoate), myristate (tetradecanoate), palmitate (hexadecanoate), and stearate (octadecanoate).

In Escherichia coli, of the four reactions involved in a cycle of fatty-acid elongation, two are catalyzed by more that one enzyme. These function preferentially on substrates of different chain length. They also act differentially on saturated and unsaturated substrates [PMID 8910376].

The first reaction in the sequence, the condensation reaction, is catalyzed in Escherichia coli by three enzymes, FabB, FabF, and FabH. However, FabH initiates fatty-acid synthesis: it uses only acetyl-[acp] as a substrate, and is thus not included in this pathway (see Pathway superpathway of fatty acid biosynthesis initiation (E. coli)) [PMID 14523010]. Other organisms may use other initiation enzymes, such as FabY.

Bacteria such as Escherichia coli also contain unsaturated fatty acids. These are formed by a pathway that branches at the level of the 10-carbon intermediate (see (5Z)-dodec-5-enoate biosynthesis) [PMID 14527277, 8246839]. FabB, but not FabF, participates in the synthesis of unsaturated fatty acids [PMID 11566998]. The activity of FabF, and hence the fraction of fatty acids that are saturated, is modultated by temperature. However, the distribution of the flow of synthesis that proceeds to saturated vs. unsaturated fatty acids is determined mostly by the activities of FabA and FabZ [PMID 8910376].

The final step of the cycle, the reductase, is known to be catalzed by enzymes that utilize either NADH, or NADPH, or both [PMID 9022698]. The Escherichia coli FabI can use both cofactors, although the activity with NADH was shown to be over 17-fold higher than with NADPH [PMID 9022698]. FabV and FabK are NADH-specific. FabV enzymes are common in Gram-negative bacteria, and have been described from multiple organisms, including Pseudomonas aeruginosa PAO1 [PMID 19933806], Burkholderia mallei [PMID 20055482], Xanthomonas oryzae [PMID 22039545], Aliivibrio fischeri [PMID 22232178], and Yersinia pestis [PMID 22244758]. FabK enzymes are found only in some Gram-positive bacteria such as Streptococcus pneumoniae [PMID 10910344, 12487627] and Porphyromonas gingivalis [PMID 22820244]. Another isoform, FabL, which is found in Bacillus subtilis and some other Gram-positive bacteria, uses only NADPH [PMID 11007778].
